Porphyrin and chlorophyll metabolism in Acinetobacter baumannii AB5075
Subsystem of Curated model of A. baumannii AB5075 (BioModels MODEL2406250009), a genome-scale metabolic model of Acinetobacter baumannii AB5075. It holds 15 reactions and 15 genes.
The model assigns no subsystems; reactions are grouped by the KEGG pathway of their KEGG reaction, so a group may be only a fragment of its pathway.

1. Ferrochelatase, EC 4.99.1.1
   Fe2+ + Protoporphyrin -> 2 H+ + Protoheme  (cytosol)
   Genes: ABUW_3498

2. Heme O synthase, EC 2.5.1.-
   Farnesyl diphosphate + H2O + Protoheme -> Heme O + Diphosphate  (cytosol)
   Genes: ABUW_1549

3. Ferroxidase, EC 1.16.3.1
   4 Fe2+ + 4 H+ + O2 -> 4 Fe3+ + 2 H2O  (periplasm)
   Genes: ABUW_3228

4. Coproporphyrinogen oxidase (O2 required), EC 1.3.3.3
   Coproporphyrinogen III + 2 H+ + O2 -> 2 CO2 + 2 H2O + Protoporphyrinogen IX  (cytosol)
   Genes: ABUW_0377 or ABUW_0684

5. Oxygen Independent coproporphyrinogen-III oxidase, EC 1.3.99.22, 1.3.98.3
   2 S-Adenosyl-L-methionine + Coproporphyrinogen III -> 2 CO2 + 2 5'-Deoxyadenosine + 2 L-Methionine + Protoporphyrinogen IX  (cytosol)
   Genes: ABUW_3484

6. Glutamate-1-semialdehyde aminotransferase, EC 5.4.3.8
   L-Glutamate 1-semialdehyde <-> 5-Amino-4-oxopentanoate  (cytosol)
   Genes: ABUW_1098

7. Porphobilinogen synthase, EC 4.2.1.24
   2 5-Amino-4-oxopentanoate -> H+ + 2 H2O + Porphobilinogen  (cytosol)
   Genes: ABUW_3022

8. Hydroxymethylbilane synthase, EC 4.3.1.8, 2.5.1.61
   H2O + 4 Porphobilinogen -> Hydroxymethylbilane + 4 Ammonium  (cytosol)
   Genes: ABUW_3614

9. Uroporphyrinogen-III synthase, EC 4.2.1.75
   Hydroxymethylbilane -> H2O + Uroporphyrinogen III  (cytosol)
   Genes: ABUW_3613

10. Uroporphyrinogen methyltransferase, EC 2.1.1.107
   2 S-Adenosyl-L-methionine + Uroporphyrinogen III -> 2 S-Adenosyl-L-homocysteine + Dihydrosirohydrochlorin + H+  (cytosol)
   Genes: ABUW_0853

11. Sirohydrochlorin dehydrogenase (NAD), EC 1.3.1.76
   Dihydrosirohydrochlorin + Nicotinamide adenine dinucleotide -> H+ + Nicotinamide adenine dinucleotide - reduced + Sirohydrochlorin  (cytosol)
   Genes: ABUW_0853

12. Sirohydrochlorin ferrochelatase, EC 4.99.1.4
   Fe2+ + Sirohydrochlorin -> 3 H+ + Siroheme  (cytosol)
   Genes: ABUW_0853

13. Uroporphyrinogen decarboxylase (uroporphyrinogen III), EC 4.1.1.37
   4 H+ + Uroporphyrinogen III -> 4 CO2 + Coproporphyrinogen III  (cytosol)
   Genes: ABUW_1190

14. Glutamyl-tRNA reductase, EC 1.2.1.70
   L-Glutamyl-tRNA(Glu) + H+ + Nicotinamide adenine dinucleotide phosphate - reduced -> L-Glutamate 1-semialdehyde + Nicotinamide adenine dinucleotide phosphate + TRNA (Glu)  (cytosol)
   Genes: ABUW_3089

15. Glutamyl-tRNA synthetase, EC 6.1.1.24, 6.1.1.-, 6.1.1.17
   ATP + L-Glutamate + TRNA (Glu) -> AMP + L-Glutamyl-tRNA(Glu) + Diphosphate  (cytosol)
   Genes: ABUW_0278 or ABUW_3628